Three pathways of tryptophan metabolism
Tryptophan metabolism in glaucomatous optic neuropathy: from metabolic dysregulation to therapeutic opportunities. Ning Wang, et al. J Transl Med. 2026;24(NA). PMC13237955, F1

Three pathways of tryptophan metabolism. tryptophan undergoes metabolism via three principal pathways (kynurenine pathway, 5-HT pathway, and indole pathway) to generate bioactive metabolites. Neuroprotective metabolites in colored green words, neurotoxic metabolites in colored red words, and key enzymes in metabolism in colored blue words. The thickness of the arrows with tryptophan as the source represents the competition of each pathway for the tryptophan pool. NFK, N-formyl-L-kynurenine; KYN, kynurenine; KYNA, kynurenic acid; 3-HK, 3-hydroxykynurenine; XA, xanthurenic acid; AA, anturanilic acid; 3-HAA, 3-hydroxyanthranilic acid; ACMS, 2-amino-3-carboxymuconic 6-semialdehyde; QA, quinolinic acid; AMS, 2-aminomuconic-6-semialdehyde; PA, picolinic acid; 5-HTP, 5-hydroxytryptophan; 5-HT, Serotonin; 5-HIAA, 5-hydroxyindole acetic acid; IAAld, indole-3-acetaldehyde; IAM, indole-3-acetamide; IAA, indole acetic acid; IAld, indole-3-aldehyde; IPYA, indole-3-pyruvate; ILA, indole-3-lactic acid; IA, indole acrylic acid; IPA, indole-3-propionic acid; IDO, Indoleamine 2,3-Dioxygenase; TDO, tryptophan 2,3-Dioxygenase; KAT, kynurenine aminotransferase; KMO, kynurenine 3-Monooxygenase; KYNU, Kynureninase;AMO, anthranilate 3-monooxygenase; 3-HAAO, 3-hydroxyanthranilic acid 3,4-dioxygenase; QRPT, quinolinate phosphoribosyl transferase; ACMSD, 2-amino-3-carboxymuconate-semialdehyde decarboxylase; AMSD, 2-aminomuconic acid semialdehyde dehydrogenase; TPH1, tryptophan hydroxylase 1; AADC, aromatic L-amino acid decarboxylase; MAO, Monoamine oxidase; AANAT, aralkylamine N-acetyltransferase; ASMT, acetylserotonin O-methyltransferase; TryD, Trp decarboxylase; TMO, tryptophan 2-monooxygenase; IaaM, Trp 2-monooxygenase; IaaH, indoleacetamide hydrolase; IaaDH, indoleacetaldehyde dehydrogenase; ArAT, aromatic amino acid aminotransferase; fldH, phenyllactate dehydrogenase; fldBC, phenyllactate dehydratase; acdA, acyl-CoA dehydrogenase; TNA, Tryptophanase

Automatic matches of the figure's words to Homo sapiens gene names (unchecked): KMO, KYNU, ACMSD, TPH1, AANAT, ASMT
